Teicoplanin biosynthetic gene cluster (DoBISCUIT) (part 4 of 4)

strain ATCC 31121 (=NBRC 13999)

- tcp39 (Teicp2_00480, AJ605139 82573-83325, +): putative type II thioesterase. type II thioesterase; 1.4 Other
  PMID 14702401: Organization of the teicoplanin gene cluster in Actinoplanes teichomyceticus. (Microbiology. , 2004) Curator's comment: ATCC 31121株teicoplanin生合成gene clusterの同定論文。 tcp ORF39: Type II thioesterase 配列解析のみ。ORF39はmisprimed or misacylated T domainsを加水分解するtype II thioesteraseをコードする。 Related Reference ACC Q6ZZG3 NITE Teicp_00450 PmId PMID 15113000: Biosynthetic gene cluster of the glycopeptide antibiotic teicoplanin: characterization of two glycosyltransferases and the key acyltransferase. (Chem Biol. , 2004) Curator's comment: ATCC 31121株でのtcp ORF39とAA配列完全一致。 UniProt同一entry. --- DSM 43866株teicoplanin生合成gene clusterの同定論文。 tei orf30*: Type II thioesterase 配列解析のみ。type II thioesterasesのhomologであるOrf30*は、NRPSsのmisprimingを減らすことに関与するかもしれない。 ACC Q7BUF9 NITE Rifam_00540 PmId PMID 19103602: Structure and functional analysis of RifR, the type II thioesterase from the rifamycin biosynthetic pathway. (J Biol Chem. , 2009) Curator's comment: BLAST id41% Amycolatopsis mediterranei_rifR RifR [Rifam_00540]type II thioesterase RifRは、acyl-CoAsよりもacyl carrier domainのphosphopantetheinyl armからのacyl unitsを加水分解する(Steady-state kinetics)。 helical lidの運動が、RifR active siteへの基質のアクセスを調節する(立体構造解析)。 RifRがCoA基質よりACP基質への反応を好むことは、type II thioesteraseがcarrier domainsから異常unitsを除くようなhousekeeping functionsをすると考えられていることに一致する。 ACC Q9ZGI1 NITE Pikro_00070 PmId PMID 9770448: A gene cluster for macrolide antibiotic biosynthesis in Streptomyces venezuelae: architecture of metabolic diversity. (Proc Natl Acad Sc
- tei10 (Teicp2_00490, AJ605139 83908-85524, +): putative transcriptional regulator. 4.1 transcriptional regulator
  PMID 15113000: Biosynthetic gene cluster of the glycopeptide antibiotic teicoplanin: characterization of two glycosyltransferases and the key acyltransferase. (Chem Biol. , 2004) Curator's comment: BLAST id100% Q70AW8との違いはaa151Q/Kのみ。 --- DSM 43866株teicoplanin生合成gene clusterの同定論文。 tei orf31*: Transcriptional regulator orfs 15* and 31* は細菌種で調節的役割に関連付けられる遺伝子産物に類似性を示す。配列解析のみ。 Family/Domain FD IPR001387 Curator's comment: [IPR001387] Helix-turn-helix type 3 → Cro/C1-type helix-turn-helix domain (Domain) function; sequence-specific DNA binding このdomainは一般にtranscriptional regulatorsのN末にある。
- tei11 (Teicp2_00500, AJ605139 85781-86293, +): hypothetical protein. 5.4 hypothetical protein
  note: similar to S. coelicolor hypothetical protein SCG11A.09c
- tei12 (Teicp2_00510, AJ605139 87170-86277, -): putative transposase. 5.1 general function
  PMID 15113000: Biosynthetic gene cluster of the glycopeptide antibiotic teicoplanin: characterization of two glycosyltransferases and the key acyltransferase. (Chem Biol. , 2004) Curator's comment: DSM 43866株teicoplanin生合成gene clusterの同定論文。 tei orf32*: Transposase 挿入配列とMn輸送に関与する遺伝子があったことから、clusterには下流限界が含まれていると判断している。 Family/Domain FD IPR025161 Curator's comment: [IPR025161] Putative transposase IS4/IS5 family (Family)
- tei13 (Teicp2_00520, AJ605139 88941-88000, -): hypothetical protein. 5.4 hypothetical protein
  note: similar to S. coelicolor hypothetical protein SCF34.22
  PMID 15113000: Biosynthetic gene cluster of the glycopeptide antibiotic teicoplanin: characterization of two glycosyltransferases and the key acyltransferase. (Chem Biol. , 2004) Curator's comment: DSM 43866株teicoplanin生合成gene clusterの同定論文。 tei orf33*: Hypothetical protein 挿入配列とMn輸送に関与する遺伝子があったことから、clusterには下流限界が含まれていると判断している。このORFはそれらの間にある。

PKS Type: A: NRPS, B: TypeIII
Starter Unit: B: malonyl-CoA
Chain Length: B: 4
Sugar Unit: N-acyl-D-glucosamine, N-acetyl-D-glucosamine, D-mannose
Classification: Glycopeptide(teicoplanin-type)
Activity: Antibacterial
Composition: A2-3: C88H97Cl2N9O33, Teicoplanin2

References
Teicoplanin biosynthesis genes in Actinoplanes teichomyceticus. Sosio M, Bianchi A, Bossi E, Donadio S. Antonie Van Leeuwenhoek. 78 (2000) 379-84, PMID 11386360
Organization of the teicoplanin gene cluster in Actinoplanes teichomyceticus. Sosio M, Kloosterman H, Bianchi A, de Vreugd P, Dijkhuizen L, Donadio S. Microbiology. 150 (2004) 95-102, PMID 14702401
Glycopeptide resistance determinants from the teicoplanin producer Actinoplanes teichomyceticus. Serina S, Radice F, Maffioli S, Donadio S, Sosio M. FEMS Microbiol Lett. 240 (2004) 69-74, PMID 15500981
Tailoring of glycopeptide scaffolds by the acyltransferases from the teicoplanin and A-40,926 biosynthetic operons. Kruger RG, Lu W, Oberthur M, Tao J, Kahne D, Walsh CT. Chem Biol. 12 (2005) 131-40, PMID 15664522
Comparative analysis and insights into the evolution of gene clusters for glycopeptide antibiotic biosynthesis. Donadio S, Sosio M, Stegmann E, Weber T, Wohlleben W. Mol Genet Genomics. 274 (2005) 40-50, PMID 16007453
Resistance to glycopeptide antibiotics in the teicoplanin producer is mediated by van gene homologue expression directing the synthesis of a modified cell wall peptidoglycan. Beltrametti F, Consolandi A, Carrano L, Bagatin F, Rossi R, Leoni L, Zennaro E, Selva E, Marinelli F. Antimicrob Agents Chemother. 51 (2007) 1135-41, PMID 17220405
Kinetic analysis of teicoplanin glycosyltransferases and acyltransferase reveal ordered tailoring of aglycone scaffold to reconstitute mature teicoplanin. Howard-Jones AR, Kruger RG, Lu W, Tao J, Leimkuhler C, Kahne D, Walsh CT. J Am Chem Soc. 129 (2007) 10082-3, PMID 17661468
The role of cep15 in the biosynthesis of chloroeremomycin: reactivation of an ancestral catalytic function. Truman AW, Fan Q, Rottgen M, Stegmann E, Leadlay PF, Spencer JB. Chem Biol. 15 (2008) 476-84, PMID 18482700
Crystal structures of lipoglycopeptide antibiotic deacetylases: implications for the biosynthesis of A40926 and teicoplanin. Zou Y, Brunzelle JS, Nair SK. Chem Biol. 15 (2008) 533-45, PMID 18559264
Chapter 18. Molecular genetic approaches to analyze glycopeptide biosynthesis. Wohlleben W, Stegmann E, Sussmuth RD. Methods Enzymol. 458 (2009) 459-86, PMID 19374994
Manipulating the regulatory genes for teicoplanin production in Actinoplanes teichomyceticus. Horbal L, Zaburannyy N, Ostash B, Shulga S, Fedorenko V. World J Microbiol Biotechnol. 28 (2012) 2095-100, PMID 22806031
Evaluation of heterologous promoters for genetic analysis of Actinoplanes teichomyceticus--Producer of teicoplanin, drug of last defense. Horbal L, Kobylyanskyy A, Yushchuk O, Zaburannyi N, Luzhetskyy A, Ostash B, Marinelli F, Fedorenko V. J Biotechnol. 168 (2013) 367-72, PMID 24161919
Glycopeptide antibiotic biosynthesis. Yim G, Thaker MN, Koteva K, Wright G. J Antibiot (Tokyo). 67 (2014) 31-41, PMID 24220108
The pathway-specific regulatory genes, tei15* and tei16*, are the master switches of teicoplanin production in Actinoplanes teichomyceticus. Horbal L, Kobylyanskyy A, Truman AW, Zaburranyi N, Ostash B, Luzhetskyy A, Marinelli F, Fedorenko V. Appl Microbiol Biotechnol. 98 (2014) 9295-309, PMID 25104028
X-domain of peptide synthetases recruits oxygenases crucial for glycopeptide biosynthesis. Haslinger K, Peschke M, Brieke C, Maximowitsch E, Cryle MJ. Nature. 521 (2015) 105-9, PMID 25686610
Sequential In Vitro Cyclization by Cytochrome P450 Enzymes of Glycopeptide Antibiotic Precursors Bearing the X-Domain from Nonribosomal Peptide Biosynthesis. Brieke C, Peschke M, Haslinger K, Cryle MJ. Angew Chem Int Ed Engl. 54 (2015) 15715-9, PMID 26549530
Regulation of the P450 Oxygenation Cascade Involved in Glycopeptide Antibiotic Biosynthesis. Peschke M, Haslinger K, Brieke C, Reinstein J, Cryle MJ. J Am Chem Soc. 138 (2016) 6746-53, PMID 27213615
Understanding the crucial interactions between Cytochrome P450s and non-ribosomal peptide synthetases during glycopeptide antibiotic biosynthesis. Peschke M, Gonsior M, Sussmuth RD, Cryle MJ. Curr Opin Struct Biol. 41 (2016) 46-53, PMID 27289043